FAM208A: innate immunity interactions
Curated in InnateDB. Organism: Homo sapiens.

- BMI1 interacts with FAM208A (physical association). coimmunoprecipitation, epithelial cell, prostate gland, PMID 24457600; affinity chromatography technology, PMID 24457600
- EZH2 interacts with FAM208A (physical association). anti bait coimmunoprecipitation, epithelial cell, prostate gland, PMID 24457600; affinity chromatography technology, PMID 24457600
- RNF2 interacts with FAM208A (physical association). anti bait coimmunoprecipitation, epithelial cell, prostate gland, PMID 24457600; affinity chromatography technology, PMID 24457600
- SUZ12 interacts with FAM208A (physical association). anti bait coimmunoprecipitation, epithelial cell, prostate gland, PMID 24457600; affinity chromatography technology, PMID 24457600
- ZDHHC7 interacts with FAM208A (physical association). anti tag coimmunoprecipitation, epithelial cell, embryonic kidney cell line, PMID 26186194